Published model mus_musculus: Amino sugar and nucleotide sugar metabolism
Organism: an organism that the file does not name
19 reactions.
The model file names no subsystems; reactions are grouped by the subsystem or pathway that their identifiers have in BiGG, VMH, KEGG or MetaCyc, so a group may be only a fragment of its pathway.

- H2O + Chitobiose => 2 N-Acetyl-D-glucosamine in the cytosol. Hexosaminidase, no gene assigned.
- H2O + UDP-N-acetyl-D-glucosamine => UDP + N-Acetyl-D-mannosamine in the cytosol. UDP-N-acetyl-D-glucosamine 2-epimerase, no gene assigned.
- H2O + Phosphoenolpyruvate + N-Acetyl-D-mannosamine => N-Acetylneuraminate in the cytosol. N-Acetylneuraminate pyruvate-lyase (pyruvate-phosphorylating), no gene assigned.
- CTP + N-Acetylneuraminate => Pyrophosphate + CMP-N-acetylneuraminate in the cytosol. CTP:N-acylneuraminate cytidylyltransferase, no gene assigned.
- Oxygen + 2 H+ + CMP-N-acetylneuraminate + 2 Ferrocytochrome b5 => H2O + 2 Ferricytochrome b5 + CMP-N-glycoloylneuraminate in the cytosol. CMP-N-acetylneuraminate,ferrocytochrome-b5:oxygen oxidoreductase, no gene assigned.
- NADH + H+ + 2 Ferricytochrome b5 => 2 Ferrocytochrome b5 in the cytosol. NADH:ferricytochrome-b5 oxidoreductase, no gene assigned.
- Oxygen + 2 H+ + N-Acetylneuraminate + 2 Ferrocytochrome b5 => H2O + 2 Ferricytochrome b5 + N-Glycoloyl-neuraminate in the cytosol. N-acetylneuraminate,ferrocytochrome-b5:oxygen oxidoreductase, no gene assigned.
- CTP + N-Glycoloyl-neuraminate <=> Pyrophosphate + CMP-N-glycoloylneuraminate in the cytosol. CTP:N-acylneuraminate cytidylyltransferase, no gene assigned.
- ATP + N-Acetyl-D-mannosamine => ADP + N-Acetyl-D-mannosamine 6-phosphate in the cytosol. ATP:N-acyl-D-mannosamine 6-phosphotransferase, no gene assigned.
- H2O + Phosphoenolpyruvate + N-Acetyl-D-mannosamine 6-phosphate => N-Acetylneuraminate 9-phosphate in the cytosol. N-Acetylneuraminate 9-phosphate pyruvate-lyase, no gene assigned.
- UDP-N-acetyl-D-glucosamine <=> UDP-N-acetyl-D-mannosamine in the cytosol. UDP-N-acetyl-D-glucosamine 2-epimerase, no gene assigned.
- H2O + UDP-N-acetyl-D-mannosamine => UDP + N-Acetyl-D-mannosamine in the cytosol. rxn01953, no gene assigned.
- H2O + UDP-D-galactose => 2 NADH + 2 H+ + UDP-D-galacturonate in the cytosol. rxn00354, no gene assigned.
- ATP + D-Glucosamine => ADP + D-Glucosamine 6-phosphate in the cytosol. ATP:D-glucosamine phosphotransferase, no gene assigned.
- H2O + D-Glucosamine 6-phosphate => NH3 + beta-D-Fructose 6-phosphate in the cytosol. D-Glucosamine-6-phosphate ketol-isomerase(deaminating), no gene assigned.
- Acetyl-CoA + D-Glucosamine 6-phosphate <=> N-Acetyl-D-glucosamine 6-phosphate in the cytosol. Acetyl-CoA:D-glucosamine-6-phosphate N-acetyltransferase, no gene assigned.
- H2O + N-Acetyl-D-glucosamine 6-phosphate => Acetate + D-Glucosamine 6-phosphate in the cytosol. N-Acetyl-D-glucosamine-6-phosphate amidohydrolase, no gene assigned.
- H2O => N-Acetyl-D-glucosaminide in the cytosol. [1,4-(N-Acetyl-beta-D-glucosaminyl)]n glycanohydrolase, no gene assigned.
- H2O => L-Arabinose in the cytosol. alpha-L-Arabinan arabinofuranohydrolase, no gene assigned.